Reactions and enzymes of one metabolic pathway
- flavanone 3-dioxygenase (EC 1.14.11.9) [Arabidopsis thaliana F3H, FLS1]: Pentahydroxyflavanone + 2-Oxoglutarate + Oxygen <=> Dihydromyricetin + Succinate + CO2
   note: flavanone 3beta-hydroxylase; natural substrates
   ids: KEGG R05039; MetaCyc RXN-7922
- no enzyme assigned: (+)-taxifolin + dioxygen + reduced [NADPH-hemoprotein reductase] = (+)-dihydromyricetin + oxidized [NADPH-hemoprotein reductase] + H2O
   note: natural substrates, generic, protein
   ids: MetaCyc RXN-13718
- flavonoid 3'-monooxygenase (EC 1.14.14.82) [Arabidopsis thaliana CYP75B1]: (+)-dihydrokaempferol + reduced [NADPH-hemoprotein reductase] + dioxygen = (+)-taxifolin + oxidized [NADPH-hemoprotein reductase] + H2O + H+
   note: natural substrates, generic, protein
   ids: MetaCyc RXN-525
- no enzyme assigned: (2S)-eriodictyol + reduced [NADPH-hemoprotein reductase] + dioxygen = (2S)-dihydrotricetin + oxidized [NADPH-hemoprotein reductase] + H2O
   note: natural substrates, generic, protein
   ids: MetaCyc RXN-7921
- dihydroflavonol 4-reductase (EC 1.1.1.219) [Arabidopsis thaliana DFRA]: (+)-dihydromyricetin + NADPH = cis-3,4-leucodelphinidin + NADP+
   note: dihydrokaempferol 4-reductase; Also acts, in the reverse direction, on |FRAME: CPD-474| and |FRAME: CPD-7087|; each dihydroflavonol is reduced to the corresponding cis-flavan-3,4-diol. NAD+ can act instead of NADP+, but more slowly. Involved in the biosynthesis of anthocyanidins in plants.; natural substrates
   ids: KEGG R05038; MetaCyc RXN-7784; BRENDA BS230656
Gene names in square brackets are Swiss-Prot proteins with that EC number.

Pathway: leucodelphinidin biosynthesis (MetaCyc pathway; reactions matched in BKMS-react)